Organism: Bos taurus
Type: enzyme
General function: Involved in sugar binding
Specific function: May be involved in the regulation of export from the endoplasmic reticulum of a subset of glycoproteins. May function as a regulator of ERGIC-53 (By similarity).

Associated metabolites
Sucrose

Protein: VIP36-like protein (gene LMAN2L, UniProt Q2HJD1, BMDBP02057)